Type: synthetic organic

Targets:
1. 5-HT4 receptor [Htr4] (antagonist; pKi 8.9-9.5; rat; PMID 9225293)
2. 5-HT4 receptor [HTR4] (antagonist, selective; pKi 9.8-10.4; human; PMID 9349523, 10646498, 10683202, 11030734)

Ligand: SB 204070